Curated chemical-gene interactions, Comparative Toxicogenomics Database
Organism: Drosophila melanogaster

The compound results in increased expression of mRNA:
- E(spl)m3-HLH, E(spl)m7-HLH, E(spl)mgamma-HLH (PMID 18367466)

Interactions in context:
- the compound inhibits the reaction [NKD protein binds to DSH protein] (PMID 12354775)
- Zinc inhibits the reaction [the compound inhibits the reaction [NKD protein binds to DSH protein]] (PMID 12354775)

Compound: Edetic Acid (MeSH D004492)
